Curated chemical-gene interactions, Comparative Toxicogenomics Database
Organism: Danio rerio

The compound results in increased expression of mRNA:
- ahr2, axin2, ctnnb1, cyp1a, pcna, rspo2, runx2b (PMID 25711857)

The compound affects the localization of protein:
- ctnnb1 (PMID 22975441)

The compound results in increased expression of protein:
- ctnnb1 (PMID 22975441)

Interactions in context:
- AHR2 protein affects the reaction [[the compound co-treated with 6-formylindolo(3,2-b)carbazole] results in increased expression of AXIN2 mRNA] (PMID 25711857)
- AHR2 protein affects the reaction [the compound results in increased expression of AXIN2 mRNA] (PMID 25711857)
- [3,4,5,3',4'-pentachlorobiphenyl co-treated with the compound] results in increased expression of AXIN2 mRNA (PMID 25711857)
- [the compound co-treated with 6-formylindolo(3,2-b)carbazole] results in increased expression of AXIN2 mRNA (PMID 25711857)
- [3,4,5,3',4'-pentachlorobiphenyl co-treated with the compound] results in increased expression of CYP1A mRNA (PMID 25711857)
- 3,4,5,3',4'-pentachlorobiphenyl promotes the reaction [the compound results in increased expression of CYP1A mRNA] (PMID 25711857)
- [6-formylindolo(3,2-b)carbazole co-treated with the compound] results in increased expression of CYP1A mRNA (PMID 25711857)

Compound: kenpaullone (MeSH C119620)
